# PAX7/MLL1 complex
Type: complex
Organism: Homo sapiens
Identifier: SIGNOR-C90
Members: PAX7, MLL1 complex

Targets:
1. PAX7/MLL1 complex (complex) increases the expression of MYF5 by transcriptional regulation (indirect). PMID 22863532